Relations of Homo sapiens YTHDC1 in Comparative Toxicogenomics Database, through Pathway Commons
Pathway Commons computed the links between genes from records about chemicals. Many just mean that two genes share a chemical or a treatment in the cited papers.

YTHDC1 has its state changed by AQP7 [PMID 11972053, 32406909]; AQP9 [PMID 11972053, 19341753, 32406909]; AS3MT [PMID 28537708, 32406909]; CTSL [PMID 23968587, 32406909]; GSTO1 [PMID 16930657, 32406909]; PNP [PMID 12928150, 19248796, 32406909]; SLCO1B1 [PMID 16479312, 32406909].
YTHDC1 is affected by (-)-epigallocatechin 3-gallate [PMID 22079256]; Arsenic [PMID 35363433]; Arsenic Trioxide [PMID 20458559]; FR900359 [PMID 37730182]; PhIP [PMID 20816883]; Silver [PMID 26014281]; acrolein [PMID 32699268, 32845096]; acrylamide [PMID 32763439]; all-trans-retinoic acid [PMID 21934132]; alpha-pinene [PMID 32699268]; arsenite(3-) [PMID 32406909]; bisphenol A [PMID 31601247, 33376534]; caffeine [PMID 35688186]; cisplatin [PMID 27392435]; copper(II) sulfate [PMID 19549813]; coumarin [PMID 35688186]; crocidolite asbestos [PMID 18687144]; disodium selenite [PMID 18175754]; ivermectin [PMID 32959892]; methylisothiazolinone [PMID 31629900]; ozone [PMID 32699268, 32845096]; perfluorohexanesulfonic acid [PMID 25812627]; perfluorononanoic acid [PMID 25812627]; perfluorooctane-1-sulfonic acid [PMID 25812627]; perfluorooctanoic acid [PMID 25812627].
YTHDC1 is affected by potassium chromate [PMID 22079256]; ribonucleotide; rotenone [PMID 29955902]; theophylline [PMID 18951874]; valproic acid [PMID 23179753, 27188386]; volatile organic compound [PMID 32699268]; vorinostat [PMID 27188386].
YTHDC1 is in a complex with G3BP1.